MNXR163784: reaction in the MetaNetX namespace

Reaction: CO2 + biuret = H(+) + 1-carboxybiuret
Mass and charge balanced.
Compounds:
- CO2 (MNXM13; chebi:16526), CO2, charge 0, SMILES O=C=O
- biuret (MNXM1545; chebi:18138), C2H5N3O2, charge 0, SMILES NC(=O)NC(N)=O
- H(+) (MNXM1; mnx:PROTON), H, charge 1, SMILES [H+]
- 1-carboxybiuret (MNXM746891; chebi:142864), C3H4N3O4, charge -1, SMILES NC(=O)NC(=O)NC(=O)[O-]

The same reaction in each source database:
- KEGG R12335: 1-Carboxybiuret <=> Biuret + CO2
- MetaCyc RXN-20066: 1-carboxybiuret + H+ => biuret + CO2
- Rhea 70355: 1-carboxybiuret + H(+) = biuret + CO2
